MNXR198681: reaction in the MetaNetX namespace

Reaction: FMNH2 (MNXM1107623) + 2 Cob(II)yrinate diamide (MNXM741311) = FMN (MNXM1364148) + 3 H(+) (MNXM1) + 2 Cob(I)yrinate diamide (MNXM741369)
Mass and charge balanced.
Compounds:
- FMNH2 (MNXM1107623; chebi:57618), C17H21N4O9P, charge -2, SMILES CC1=C(C)C=C2C(=C1)NC1=C(NC(=O)NC1=O)N2C[C@H](O)[C@H](O)[C@H](O)COP(=O)([O-])[O-]
- Cob(II)yrinate diamide (MNXM741311; seedM:cpd03914), C45H55CoN6O12, charge -5, SMILES CC1=C2N3C(=C(CCC(=O)[O-])[C@]2(C)CC(N)=O)C=C2[N+]4=C(C(C)=C5N6[C@H]([C@H](CC(=O)[O-])[C@@]5(C)CCC(=O)[O-])[C@]5(C)[N+](=C1[C@@H](CCC(=O)[O-])[C@]5(C)CC(N)=O)[Co-2]364)[C@@H](CCC(=O)[O-])C2(C)C
- FMN (MNXM1364148; chebi:58210), C17H18N4O9P, charge -3, SMILES CC1=C(C)C=C2C(=C1)N=C1C(=O)[N-]C(=O)N=C1N2C[C@H](O)[C@H](O)[C@H](O)COP(=O)([O-])[O-]
- H(+) (MNXM1; mnx:PROTON), H, charge 1, SMILES [H+]
- Cob(I)yrinate diamide (MNXM741369; seedM:cpd03915), C45H55CoN6O12, charge -6, SMILES CC1=C2N3C(=C(CCC(=O)[O-])[C@]2(C)CC(N)=O)C=C2[N+]4=C(C(C)=C5N6[C@H]([C@H](CC(=O)[O-])[C@@]5(C)CCC(=O)[O-])[C@]5(C)[N+](=C1[C@@H](CCC(=O)[O-])[C@]5(C)CC(N)=O)[Co-3]364)[C@@H](CCC(=O)[O-])C2(C)C

The same reaction in each source database:
- Rhea 24300: 2 cob(I)yrinate a,c diamide + FMN + 3 H(+) = 2 cob(II)yrinate a,c diamide + FMNH2
